Transcription factor: HIC1 (HIC ZBTB transcriptional repressor 1)
Species: Homo sapiens
Database: TRRUST v2
Content: regulatory links found by sentence-based text mining and checked by hand

Activated targets (1):
- STAT3 (signal transducer and activator of transcription 3): PMID 24067369

Repressed targets (8):
- ACKR3 (atypical chemokine receptor 3): PMID 23340301, 19525223
- E2F1 (E2F transcription factor 1): PMID 19486893
- EPHA2 (EPH receptor A2): PMID 22184117
- LRP8 (LDL receptor related protein 8): PMID 24076391
- MYC (MYC proto-oncogene, bHLH transcription factor): PMID 24067369
- SIRT1 (sirtuin 1): PMID 19525223, 19649206, 22064865
- VEGFA (vascular endothelial growth factor A): PMID 24067369
- VLDLR (very low density lipoprotein receptor): PMID 24076391
